Automatic matches of the figure's words to Homo sapiens gene names (unchecked): IRS1, PEG13, MDM2, VCAM1, ICAM1

Caption: lncRNA PEG13 activates the PI3K/AKT signaling pathway via the miR-195/IRS1 axis to promote the expression of MDM2 and inhibit that of age-related protein p53 and its downstream effector p21, leading to a decrease in both cells aging and the senescence-associated secretory phenotype. lncRNA, long non-coding RNA; miR, microRNA; ox-LDL, oxidized low-density lipoprotein; IRS1, insulin receptor substrate 1; MDM2, MDM2 proto-oncogene p53, tumor protein p53; p21, cyclin-dependent kinase inhibitor 1A (CDKN1A)
Paper: Long non‑coding RNA PEG13 regulates endothelial cell senescence through the microRNA‑195/IRS1 axis. Qin Huang, et al. Exp Ther Med. 2023 Dec;26(6). PMC10665998, F6
Pathway figure: Long non‑coding RNA PEG13 regulates endothelial cell senescence through the microRNA‑195/IRS1 axis
